Organism: Bradyrhizobium sp. BTAi1
Source: RegPrecise 3
Regulator type: Transcription factor
Size: 2 genes in 1 operons
Method: comparative genomics reconstruction; positions are relative to the first gene's start codon

Regulated operons:
- COG5457-PF02567. Site: ATTGCACC-(1)-AGAGCAAT-(6)-ATTGCACC at -150 (score 11.5). Genes: COG5457 (BBta_6781): Uncharacterized conserved small protein; PF02567 (BBta_6782): Phenazine biosynthesis PhzC/PhzF protein.

Regulon: PdxQ3 regulon
Biological process: Pyridoxine/pyridoxal homeostasis
Regulator family: GntR/MocR
Regulator locus tag: BBta_6780
Regulog: PdxQ3 - Rhizobiales
